MNXR116878: phytoene desaturase (ambiguous)

Reaction: 15-cis-phytoene + 2 plastoquinone-9 = 9,9',15-tri-cis-zeta-carotene + 2 plastoquinol-9
Mass and charge balanced.
Compounds:
- 15-cis-phytoene (MNXM1370262; chebi:27787), C40H64, charge 0, SMILES CC(C)=CCC/C(C)=C/CC/C(C)=C/CC/C(C)=C/C=C\C=C(/C)CC/C=C(\C)CC/C=C(\C)CCC=C(C)C
- plastoquinone-9 (MNXM732531; chebi:28377), C53H80O2, charge 0, SMILES CC(C)=CCC/C(C)=C/CC/C(C)=C/CC/C(C)=C/CC/C(C)=C/CC/C(C)=C/CC/C(C)=C/CC/C(C)=C/CC/C(C)=C/CC1=CC(=O)C(C)=C(C)C1=O
- 9,9',15-tri-cis-zeta-carotene (MNXM1716; chebi:48717), C40H60, charge 0, SMILES CC(C)=CCC/C(C)=C/CC/C(C)=C\C=C\C(C)=C\C=C/C=C(C)/C=C/C=C(/C)CC/C=C(\C)CCC=C(C)C
- plastoquinol-9 (MNXM6387; chebi:28026), C53H82O2, charge 0, SMILES CC(C)=CCC/C(C)=C/CC/C(C)=C/CC/C(C)=C/CC/C(C)=C/CC/C(C)=C/CC/C(C)=C/CC/C(C)=C/CC/C(C)=C/CC1=C(O)C(C)=C(C)C(O)=C1
EC numbers: 1.3.5.5 (15-cis-phytoene desaturase)

The same reaction in each source database:
- MetaCyc RXN-11355: 15-cis-phytoene + 2 a plastoquinone => 9,15,9'-tri-cis-zeta-carotene + 2 a plastoquinol
- Rhea 30175: 2 plastoquinone-9 + 15-cis-phytoene = 2 plastoquinol-9 + 9,9',15-tri-cis-zeta-carotene
- ModelSEED rxn21666 (phytoene desaturase (ambiguous); 15-cis-phytoene desaturase; 15-cis-phytoene:plastoquinone oxidoreductase; PDS; RXN-11355.c; plant-type phytoene desaturase): 15-cis-Phytoene + 2 Plastoquinone A = 2 Plastoquinol-9 + 9,15,9'-tricis-zeta-Carotene
- ModelSEED rxn42720: 15-cis-Phytoene + 2 PLASTOQUINONE = 2 Plastoquinol-9 + 9,15,9'-tricis-zeta-Carotene
